MNXR116707: reaction in the MetaNetX namespace

Reaction: an unwound RNA + ADP + phosphate = wound RNA + ATP + H2O
Not balanced or not checked.
EC numbers: 5.6.2.e

The same reaction in each source database:
- MetaCyc RXN-11109: wound RNA + ATP + H2O => an unwound RNA + ADP + phosphate + H+
